FN1 (HGNC:3778)
Organism: Homo sapiens
Type: Gene Ontology causal activity model

Activities:
1. activity of FN1 [PMID 26571399]
   is causally upstream of or within neural crest cell migration involved in autonomic nervous system development [PMID 26571399]
Other statements:
- FN1 (located in extracellular matrix) [PMID 26571399]

Gene products: FN1